Organism: Homo sapiens

Steps in order:

Reaction 1: (S)-reticuline → 1,2-dehydroreticulinium + 2 H+
Equation: (S)-reticuline -> 2 H+ + 1,2-dehydroreticulinium
Location: cytosol
Where:
  1,2-dehydroreticulinium = reticulinylium
Followed by: step 2

Reaction 2: 1,2-dehydroreticulinium + NADPH + H+ → (R)-reticuline + NADP+
Equation: NADPH + H+ + 1,2-dehydroreticulinium -> (R)-reticuline + NADP+
Location: cytosol
EC 1.5.1.27
Followed by: step 3

Reaction 3: (R)-reticuline + NADPH + oxygen + H+ → salutaridine + NADP+ + 2 H2O
Equation: NADPH + (R)-reticuline + O2 + H+ -> salutaridine + NADP+ + 2 H2O
Location: cytosol
EC 1.14.21.4
Followed by: step 4

Reaction 4: salutaridine + NADPH + H+ → salutaridinol + NADP+
Equation: NADPH + H+ + salutaridine -> NADP+ + salutaridinol
Location: cytosol
EC 1.1.1.248
Followed by: step 5

Reaction 5: salutaridinol + acetyl-CoA → 7-O-acetylsalutaridinol + coenzyme A
Equation: acetyl-CoA + salutaridinol -> 7-O-acetylsalutaridinol + coenzyme A
Location: cytosol
EC 2.3.1.150
Followed by: step 6

Reaction 6: 7-O-acetylsalutaridinol → thebaine + acetate + H+
Equation: 7-O-acetylsalutaridinol -> acetate + thebaine + H+
Location: cytosol
Followed by: step 11, step 7

Reaction 7: thebaine + 2-oxoglutarate + oxygen → neopinone + formaldehyde + succinate + CO2
Equation: thebaine + O2 + 2-oxoglutarate -> formaldehyde + CO2 + neopinone + succinate
Location: cytosol
EC 1.14.11.31
Followed by: step 8

Reaction 8: neopinone → codeinone
Equation: neopinone -> codeinone
Location: cytosol
Followed by: step 9

Reaction 9: codeinone + NADPH + H+ → codeine + NADP+
Equation: NADPH + H+ + codeinone -> NADP+ + codeine
Location: cytosol
EC 1.1.1.247
Followed by: step 10

Reaction 10: codeine + 2-oxoglutarate + oxygen → morphine + formaldehyde + succinate + CO2
Equation: O2 + 2-oxoglutarate + codeine -> morphine + formaldehyde + CO2 + succinate
Location: cytosol
EC 1.14.11.32

Reaction 11: thebaine + 2-oxoglutarate + oxygen → oripavine + formaldehyde + succinate + CO2
Equation: thebaine + O2 + 2-oxoglutarate -> oripavine + formaldehyde + CO2 + succinate
Location: cytosol
EC 1.14.11.32
Followed by: step 12

Reaction 12: oripavine + 2-oxoglutarate + oxygen → morphinone + formaldehyde + succinate + CO2
Equation: oripavine + O2 + 2-oxoglutarate -> formaldehyde + morphinone + CO2 + succinate
Location: cytosol
EC 1.14.11.31
Followed by: step 13

Reaction 13: morphinone + NAD(P)H + H+ → morphine + NAD(P)+
Equation: NAD(P)H + H+ + morphinone -> morphine + NAD(P)+
Location: cytosol
EC 1.1.1.218

These steps make up the pathway: morphine biosynthesis
HumanCyc (Pathway Commons 12) PWY-5270

PMID: 15937106